verruculide C (cpd39094) in ModelSEED biochemistry

formula C25H34O4, charge 0; SMILES CC(C)=CCC/C(C)=C/CC/C(C)=C/Cc1c(O)cc(O)c2c1C[C@@H](C)OC2=O; InChIKey SEDUMZIDOXQAEK-NDHADCBJSA-N

ChEBI 156409

Formed in:
- Farnesyldiphosphate + 6-Hydroxymellein => PPi + verruculide C (rxn55821)
Consumed in:
- O2 + 2 H+ + Donor-H2 + verruculide C <=> H2O + Sulfur-Acceptors + verruculide C epoxide (rxn55822)